Calcium-dependent antibiotic
KEGG compound C12024
Also called: CDA

## Properties
- Formula: C67H80N14O26
- Exact mass: 1496.5368
- Mol weight: 1497.4303
- Sequence: 0 FA  1 Ser  2 Thr  3 D-Trp  4 Asp  5 Asp  6 Gly  7 Asp  8 Gly 9 D-Asn  10 Glu  11 Trp  (Cyclization: 2-11)
- Type: NRP
- Organism: Streptomyces coelicolor
- Gene: 1-6 cdaPS1 [sco:SCO3230]; 7-9 cdaPS2 [sco:SCO3231]; 10-11 cdaPS3 [sco:SCO3232]

## Comment
- 6 Gly is modified by 4-hydroxyphenyl. (i.e. 4-Hydroxyphenylglycine, HPG)
- 9 Asn is modified by hydroxy. (i.e. Hydroxyasparagone, hAsn)
- 10 Glu is modified by 3-methyl. (i.e. 3-Methylglutamic acid, 3mGlu)

## Cross-references
- PubChem: 14181
- ChEBI: 29548
- NIKKAJI: J2.780.045I
